Betanidin (cpd05446) in ModelSEED biochemistry

formula C18H15N2O8, charge -1, mass 386.0; SMILES O=C([O-])C1=CC(=CC=[N+]2c3cc(O)c(O)cc3C[C@H]2C(=O)[O-])C[C@@H](C(=O)[O-])[NH2+]1; InChIKey XHJKHSXHWJCBLX-AAEUAGOBSA-M

Synonyms: (2S)-4-[2-[(2S)-2-Carboxy-2,3-dihydro-5,6-dihydroxy-1H-indol-1-yl]ethenyl]-2,3-dihydro-2,6-pyridinedicarboxylic acid; 2,6-Pyridinedicarboxylic acid; 2,6-Pyridinedicarboxylic acid, 4-(2-(2-carboxy-2,3-dihydro-5,6-dihydroxy-1H-indol-1-yl)ethenyl)- 2,3-dihydro-, (S-(R*,R))-; betanidin radical

KEGG C08539; MetaCyc CPD-8653

Formed in:
- H+ + Leucodopachrome + Betalamic acid <=> H2O + Betanidin (rxn15805)
- Dopaxanthin quinone => Betanidin (rxn15810)
Consumed in:
- UDP-glucose + Betanidin => UDP + H+ + Gomphrenin-I (rxn13960, EC 2.4.1.-)
- UDP-glucose + Betanidin => UDP + H+ + Betanin (rxn14075, EC 2.4.1.-)
- Betanidin + UDP-GLUCOSE => UDP + H+ + Betanin (rxn24956, EC 2.4.1.-)
- Betanidin + UDP-GLUCOSE => UDP + H+ + Gomphrenin-I (rxn24957, EC 2.4.1.-)
- H2O2 + Betanidin => 2 H2O + betanidin quinone (rxn25049, EC 1.11.1.7)